Pathway figure: Injury-induced changes in the nociceptive pathway
Paper: Cytokine and Chemokine Regulation of Sensory Neuron Function. Richard J. Miller, et al. Handb Exp Pharmacol. ;(194):417-449. PMC2746245, F6
Possible Homo sapiens genes, matched automatically to the figure's text: CCR2, CCR5, CXCR4, IL16, TRPV1, CXCR3
Possible Mus musculus genes, matched automatically to the figure's text: Ccr2, Ccr5, Cxcr4, Ngf, Il16, Trpv1, Tlr3, Cxcr3

Caption: Injury-induced changes in the nociceptive pathway. In neuropathic pain, nociceptive pathways are altered at all levels of the central and peripheral nervous systems. Inflammatory cytokines and chemokines may play a key role in coordinating injury-associated nociceptive events as they regulate the inflammatory response and can simultaneously act upon elements of the nervous system, including the peripheral nerve (a), the DRG (b), and the dorsal horn of the spinal cord (c). Rapid effects of these molecules can alter the excitability of neurons, and the sensitization of ion channels involved in the neuropathic pain mechanism. Slower effects of cytokines include altered gene expression, which could the result in the subsequent upregulation of other proinflammatory cytokines, and ion channel expression. These events, which occur in many different cell types, when taken together result in an altered state of excitability that contributes to the chronic pain state. NGF nerve growth factor, NO nitric oxide, TNF-α tumor necrosis factor α, IL-1β interleukin-1β, TLR Toll-like receptor, ATP adenosine triphosphate, TRPV1 transient receptor potential vanilloid 1, CGRP calcitonin gene-related peptide, IL-6 interleukin-6, CCR2 C-C chemokine receptor 2, CXCR3 C-X-C chemokine receptor 3, CXCR4 C-X-C chemokine receptor 4, MCP-1 monocyte chemotactic protein 1, SDF-1 stromal cell derived factor 1, RANTES regulated upon activation, normal T cell expressed and secreted
